tributyltin
Paralichthys olivaceus, Comparative Toxicogenomics Database, MeSH C011559

Tributyltin analog results in decreased expression of protein:
- TBT-BP1 (PMID 24213008)
